Increase, Cell Proliferation leads to Occurrence of Cataracts
Key event relationship 2819, AOP-Wiki
Upstream event: Increase, Cell Proliferation
Downstream event: Occurrence of Cataracts

Taxa (evidence): mouse (moderate), rat (moderate)
Life stages: All life stages (moderate)
Sex: Unspecific (moderate), Mixed (moderate), Female (moderate)

Part of:
- Deposition of energy leading to occurrence of cataracts (AOP 478)

Description:
Throughout their life, cells replicate their organelles and genetic information before dividing to form two new daughter cells, in a process known as cellular proliferation. This is regulated by the cell cycle, which is subdivided into various stages notably, G1, S, G2, and M in mammals. Progression through the cycle is dependent on sufficient nutrient availability to provide optimal nucleic acid, protein, and lipid levels, as well as sufficient cell mass. If conditions are ideal for division, cells will express genes used for duplicating centrosomes and DNA, eventually leading to cell proliferation (Cuyàs et al., 2014). Various protein complexes, known as cyclins, cyclin-dependent kinases (CDKs), and cyclin-dependent kinase inhibitors (CKIs) regulate passage through each phase of the cell cycle.
Cyclins will activate specific CDKs, which will phosphorylate and inactive proteins that control passage through the cell cycle. One example is the retinoblastoma protein, which controls passage from G1 to S. Conversely, the CKIs inhibit CDKs, preventing passage through the cell cycle (Lovicu et al., 2014). Disruption of cell cycle mechanisms can lead to uncontrolled cell proliferation. If this occurs in lens epithelial cells (LECs), then cataracts can develop. Of note, not all cells of the lens are capable of proliferation (West-Mays et al., 2009) Cataracts are a progressive condition in which the lens of the eye develops opacities and becomes cloudy, resulting in blurred vision as well as glare and haloes around lights (National Eye Institute, 2022). For this AOP, a cataract is defined when over 5% of the lens is opacified. The lens is a transparent, biconvex tissue located at the front of the eye. It is responsible for focusing light onto the retina thus, producing a clear image. However, during increased cell proliferation, the LECs will not differentiate completely, forming lens fiber cells (LFCs) that retain certain organelles. Normal LFCs contain no organelles, rendering them transparent and, as a result, the incompletely differentiated LFCs form small opacities in the lens (Wride, 2011). As the lens has low metabolic and mitotic activity, there is very little tissue turnover. Therefore, opacities are not removed and accumulate with time (Hamada, 2017).

Evidence collection:
The strategy for collating the evidence to support the relationship is described in Kozbenko et al 2022. Briefly, a scoping review methodology was used to prioritize studies based on a population, exposure, outcome, endpoint statement.

Weight of evidence:
Overall Weight of Evidence: Moderate

Biological plausibility:
The biological plausibility of increased cell proliferation leading to cataracts has been reviewed in several articles (Lett et al., 1994; Kleiman et al., 2007; Hamada, 2017; Wride, 2011).
This KER is specific to lens cells. The germinative zone (GZ) is the only area of the lens where cells are undergoing mitosis. After replication, the LECs migrate away from LECs, becoming terminally differentiated LFCs. However, if there is excessive cell proliferation, then the LECs will be pushed out of the GZ and forced to become LFCs before they are completely differentiated. This results in LFCs that have not lost all of their organelles, therefore compromising the organelle free zone necessary to retain lens transparency. This process, combined with others such as accumulation of damaged macromolecules throughout life, increases lens opacity (Holsclaw et al., 1994; Lett et al., 1994; Pendergrass et al., 2010; Wiley et al., 2011; Wride, 2011; Fujimichi and Hamada, 2014; Saika et al., 2014; Markiewicz et al., 2015; Ainsbury et al., 2016; Hamada, 2017, McCarron et al., 2022). This process can also be initiated by a decrease in LEC, the remaining cells must therefore replicate more than normally to compensate. As a result, not all differentiation processes proceed properly, increasing the likelihood of cataracts (Ainsbury et al., 2016).
After the TZ, LECs migrate to the meridional rows, an area below the lens equator, as they are beginning to differentiate into LFCs. In situations with excessive cell proliferation the LFCs that are normally organized in a precise manner will become disorganized. The degree of disorganization also affects lens opacity and can be used as a measure of cataract severity (Holsclaw et al., 1994; Fujimichi and Hamada, 2014; Markiewicz et al., 2015; Hamada, 2017).
Furthermore, as the lens is a closed system, the damaged cells and macromolecules are not removed and continually contribute to lens opacity, and eventually cataracts (Fujimichi and Hamada et al., 2014; Ainsbury et al., 2016).

Empirical evidence:
There is limited empirical evidence supporting a relationship between increased cell proliferation and cataracts.
Dose Concordance
No studies were found that demonstrated increased cell proliferation at lower doses than cataracts. However, De Stefano et al. (2021) showed that in mice predisposed to increased cell proliferation, 2 Gy of γ-rays exacerbated the effects on cataract formation.
Time Concordance
Pendergrass et al. (2010) found that the amount of LECs drops immediately after irradiation for a period of four months (1.6x decrease) before beginning to increase. This was accompanied by a continual increase in slit-lamp grade (cataract severity) beginning one month after cell proliferation starts to increase. However, samples were harvested once a month (11 Gy X-rays at 2 Gy/min in adult female C57BL/6 mice). Additionally, Hanna and O’Brien (1963) found a 50% increase in the number of LECs compared to the control to correspond to stage II cataracts.
Essentiality
One study found that mice heterozygous for Ptch1 have lower lens opacity than wild-type mice. The Ptch1 gene helps to prevent uncontrolled cell proliferation, therefore this relationship suggests that increased cell proliferation leads to increased lens opacity and a greater risk of cataracts (0.5, 1, and 2 Gy 60Co γ-rays at 0.063 and 0.3 Gy/min) (McCarron et al., 2021). Furthermore, De Stefano et al. (2021) found that mice lacking one Ptch1 allele, have increased cell proliferation which correlated to a maximum lens opacity that was 3.9 to 5.3 times higher than mice exhibiting normal cell proliferation.

Uncertainties and inconsistencies:
N/A

Known modulating factors:
Modulating Factor (MF) | MF Specification | Effect(s) on the KER | Reference(s)
Anti-proliferative agents | Mitomycin C, octreotide, 5-fluorouracil, doxorubicin, FGF receptor-1 antagonist SU5402, colchicines, and duanomycin | The presence of these compounds can reduce the replication rate of LECs and therefore reduce the risk of cataracts. | Raj et al., 2009
Electric currents | Presence of the currents | The lens of the eye has electric currents flowing from the equator to the posterior and anterior poles. These electric fields help to reduce cell growth. Specifically, they increase the cyclin-Cdk complex inhibitor p27kip1 and decrease the G1-specific cell cycle protein cyclin E. This results in a decrease in the number of cells moving from G1 to S phase in the cell cycle, causing a decrease in proliferation, and therefore a decreased cataract risk. | Wang et al., 2005; Raj et al., 2009

Quantitative understanding:
Increases in cell proliferation leads to increased lens opacity, which leads to cataracts. The following tables provide representative examples of the relationship, unless otherwise indicated, all data is significantly significant.
Dose Concordance
Reference | Experiment Description | Result
De Stefano et al., 2021 | In vivo. Ptch1+/- /CD1, CD1, Ptch1+/- /C57BI/6, and C57BI/6 mice were exposed to 2 Gy 60Co γ-rays at a rate of either 0.3 or 0.063 Gy/min. Ptch1+/- mice have increased cell proliferation. Lens opacity was measured using Scheimpflug analysis. | Mice genetically predisposed towards increased cell proliferation had a maximum lens opacity 2.8x that of typical mice following 2 Gy irradiation.
Incidence Concordance
No studies found
Time Concordance
Reference | Experiment Description | Result
Pendergrass et al., 2010 | In vivo. 3-month-old, female, C57BL/6 mice received head-only exposure to 11 Gy X-rays at 2 Gy/min. This initiated cellular proliferation, which was measured by staining and counting nuclei with the vital dye Hoechst 33342. Cataracts were determined through slit lamp analysis. | In mice exposed to 11 Gy X-rays, cellular proliferation began to increase 4 months post-exposure. The mean slit lamp grade (cataract measurement) began to increase at the same time and reached 3.3x control seven months later (Pendergrass et al., 2010).
Hanna & O’Brien, 1963 | In vivo. Adult and weanling rats (24 to 29 days old) as well and adult mice were irradiated with to 2400 r of 60Co γ-rays at 40 r/min to the left eye. Cell proliferation was detected using thymidine-tritium labelling. | Cells were labelled with thymidine-tritium before the adult animal’s death. This resulted in an increase of about 50% in the number of LECs undergoing DNA synthesis after one month. This was observed 7 to 14 days after irradiation and corresponded to stage I cataract formation. 6 to 12 weeks after irradiation there were almost twice as many labelled cells and the lenses were in stage II cataracts. These experiments were repeated with rats 24 to 29 days old. The same results were found, but more cells were labelled initially, and cataracts progressed more quickly.

Feedback loops:
N/A

Taxonomic applicability:
This KER is plausible in all life stages, sexes, and organisms requiring a clear lens for vision. The majority of the evidence is from in vivo mice and rats of all ages and does not specify sex. No in vitro evidence was found to support the relationship.

References:
Ainsbury, E. A. et al. (2016), “Ionizing radiation induced cataracts: recent biological and mechanistic developments and perspectives for future research”, Mutation research. Reviews in mutation research, Vol. 770, Elsevier B.V., https://doi.org/10.1016/j.mrrev.2016.07.010
Bassnett, S. (2014), “Cell biology of lens epithelial cells”, in Lens epithelium and posterior capsular opacification, Springer, Tokyo, https://doi.org/10.1007/978-4-431-54300-8_2
Cuyàs E, et al. (2014), Cell cycle regulation by the nutrient-sensing mammalian target of rapamycin (mTOR) pathway, Methods in Molecular Biology, Humana Press, New York, https://doi.org/10.1007/978-1-4939-0888-2_7.
De Stefano, I. et al. (2021), “Contribution of genetic background to the radiation risk for cancer and non-cancer diseases in Ptch1+/- mice”, Radiation Research, Vol. 197/1, Radiation Research Society, https://doi.org/10.1667/RADE-20-00247.1
Fujimichi, Y. and N. Hamada (2014), “Ionizing irradiation not only inactivates clonogenic potential in primary normal human diploid lens epithelial cells but also stimulates cell proliferation in a subset of this population”, PloS one, Vol. 9/5, Public Library of Science, United States, https://doi.org/10.1371/journal.pone.0098154
Hamada, N. (2017), “Ionizing radiation sensitivity of the ocular lens and its dose rate dependence”, International journal of radiation biology, Vol. 93/10, Taylor & Francis, England, https://doi.org/10.1080/09553002.2016.1266407
Hanna, C. and J. E. O’Brien (1963), “Lens epithelial cell proliferation and migration in radiation cataracts”, Radiation research, Academic Press, Inc, United States, https://doi.org/10.2307/3571405
Holsclaw, D. S. et al. (1994), “Modulating radiation cataractogenesis by hormonally manipulating lenticular growth kinetics”, Experimental eye research, Vol. 59/3, Elsevier Ltd, London, https://doi.org/10.1006/exer.1994.1110
Kleiman, N. J. et al. (2007), “Mrad9 and Atm haplinsufficiency enhance spontaneous and X-ray-induced cataractogenesis in mice”, Radiation research, Vol. 168/5, Radiation Research Society, United States, https://doi.org/10.1667/rr1122.1
Kozbenko, T. et al. (2022), “Deploying elements of scoping review methods for adverse outcome pathway development: a space travel case example”, International Journal of Radiation Biology, 1–12. https://doi.org/10.1080/09553002.2022.2110306
Lett. J. T., A. C. Lee and A. B. Cox (1994), “Risks of radiation cataracts from interplanetary space missions”, Acta astronautica, Vol. 32/11, Elsevier Ltd, England, https://doi.org/10.1016/0094-5765(94)90169-4
Liu, Y. et al. (2017), “Cataracts”, The Lancet (British edition), Vol. 390/10094, Elsevier Ltd, England, https://doi.org/10.1016/S0140-6736(17)30544-5
Lovicu, F.J. et al. (2014), “Lens Epithelial Cell Proliferation”, In: Saika, S., Werner, L., Lovicu, F. (eds) Lens Epithelium and Posterior Capsular Opacification. Springer, Tokyo. https://doi.org/10.1007/978-4-431-54300-8_4
Markiewicz, E. et al. (2015), “Nonlinear ionizing radiation-induced changes in eye lens cell proliferation, cyclin K1 expression and lens shape”, Open biology, Vol. 5/4, The Royal Society, England, https://doi.org/10.1098/rsob.150011
McCarron, R. A. et al. (2022), “Radiation-induced lens opacity and cataractogenesis: a lifetime study using mice of varying genetic backgrounds”, Radiation research, Vol. 197/1, Radiation Research Society, United States, https://doi.org/10.1667/RADE-20-00266.1
National Eye Institute (2022), Cataracts, https://www.nei.nih.gov/learn-about-eye-health/eye-conditions-and-diseases/cataracts (accessed November 29, 2022).
Pendergrass, W. et al. (2010), “X-ray induced cataract is preceded by LEC loss, and coincident with accumulation of cortical DNA, and ROS; similarities with age-related cataracts”, Molecular vision, Vol. 16, Molecular Vision, United States, pp. 1496-1513
Raj et al. (2009), “Post-operative capsular opacification”, Nepalese journal of ophthalmology, Nepal, https://doi.org/10.3126/nepjoph.v1i1.3673
Saika, S. et al. (2014), Lens epithelium and posterior capsular opacification, Springer, Tokyo.
Vigneux, G. et al. (2022), “Radiation-induced alterations in proliferation, migration, and adhesion in lens epithelial cells and implications for cataract development”, Bioengineering, MDPI AG, Switzerland, https://doi.org/10.3390/bioengineering9010029
Wang, E. et al. (2005), “Electrical inhibition of lens epithelial cell proliferation: an additional factor in secondary cataract”, The FASEB journal, Vol. 19/7, Wiley, Hoboken, https://doi.org/10.1096/fj.04-2733fje
West-Mays, J. A., Pino, G., & Lovicu, F. J. (2010). “Development and use of the lens epithelial explant system to study lens differentiation and cataractogenesis”,. Progress in retinal and eye research, 29(2), 135–143. https://doi.org/10.1016/j.preteyeres.2009.12.001
Wiley, L. A. et al. (2011), “The tumor suppressor gene Trp53 protects the mouse lens against posterior subcapsular cataracts and the BMP receptor Acvr1 acts as a tumor suppressor in the lens”, Disease models & mechanisms, Vol. 4/4, The Company of Biologists Limited, England, https://doi.org/10.1242/dmm.006593
Wride, M. A. (2011), “Lens fibre cell differentiation and organelle loss: many paths lead to clarity”, Philosophical transactions. Biological sciences, Vol. 366/1568, The Royal Society, England, https://doi.org/10.1098/rstb.2010.0324